KCTD21 (Homo sapiens): relations recorded in Comparative Toxicogenomics Database

KCTD21 is affected by 2,2',4,4'-Tetrabromodiphenyl ether [PMID 31675489]; 2,4-dibromophenyl 2,4,6-tribromophenyl ether [PMID 31675489]; 3,3',5,5'-tetrabromobisphenol A [PMID 31675489]; FR900359 [PMID 37730182]; N(alpha)-methyl-L-tryptophan [PMID 31054353]; aristolochic acid A [PMID 33212167]; bisphenol A [PMID 31675489]; cadmium atom [PMID 35301059]; cyclosporin A [PMID 25562108]; decabromodiphenyl ether [PMID 31675489]; doxorubicin [PMID 29803840]; entinostat [PMID 27188386]; folic acid [PMID 21867686]; formaldehyde [PMID 20655997]; gold molecular entity [PMID 34973136]; hydrogen peroxide [PMID 23410634]; menadione [PMID 23410634]; tert-butyl hydroperoxide [PMID 23410634]; valproic acid [PMID 23179753, 25979313, 29154799].